Type: protein
Organism: Homo sapiens

Curated causal relations that act on it:
- LRRK2 (Leucine-rich repeat serine/threonine-protein kinase 2) down-regulates the activity of [this protein] by phosphorylation at Thr73 (AGQERFHtITTSYYR).
  Evidence (PMID 26824392; Homo sapiens, HEK-293 cell): To investigate whether the phosphorylation of [this protein] by LRRK2 is direct, we performed an in vitro kinase assay using recombinant components. Notably, we found that both wt and LRRK2-G2019S, but neither kinase inactive D1994A mutant nor small molecule-inhibited LRRK2, efficiently phosphorylated [this protein], proving a direct kinase-substrate relationship (Figure 2C). Furthermore, incubation of [this protein] with LRRK2 followed by tryptic digestion and MS analysis unambiguously identified T73 as the major phosphorylation site (Figure 2—figure supplement 1B) In pathogenic conditions, in which LRRK2 is hyperactive, RabGTPases have strongly diminished affinities for GDIs.

Regulated entity: RAB10
Identifier: P61026
Protein name: Ras-related protein Rab-10